A compound

Properties
- Formula: C10H16O2
- Exact mass: 168.1150
- Mol weight: 168.23

Classification
- Lipids > PR  Prenol lipids > PR01 Isoprenoids > PR0102 C10 isoprenoids (monoterpenes) > PR010207 Iridoid, 10-alkyliridoid and secoiridoid monoterpenoids
- Phytochemical compounds > Terpenoids > Monoterpenoids (C10) > Iridoids

Name of this compound: (+)-Iridodial
KEGG compound C09785

Comment
- Iridodial (tautomer)
- cis-trans-Iridodial lactol (tautomer)

Cross-references
- CAS: 550-45-8
- PubChem: 11973
- LIPIDMAPS: LMPR0102070011
- KNApSAcK: C00003085
- NIKKAJI: J20.701B
